Sucla2, succinate-Coenzyme A ligase, ADP-forming, beta subunit (Mus musculus)

Lipid-related gene in the LIPID MAPS Proteome Database (LMP004783). Gene ID 20916. UniProt Q9Z2I9.

Synonyms: 4930547K18Rik
Alternate names: succinyl-CoA ligase [ADP-forming] subunit beta, mitochondrial; SCS-betaA; succinyl-CoA synthetase beta-A chain; ATP-specific succinyl-CoA synthetase subunit beta
Map Location: 14 D3 14
EC Number: 6.2.1.5
Catalytic Activity: ATP + succinate + CoA = ADP + phosphate + succinyl-CoA.
Function: Catalyzes the ATP-dependent ligation of succinate and CoA to form succinyl-CoA. {ECO:0000250}.
Pathway: Carbohydrate metabolism; tricarboxylic acid cycle; succinate from succinyl-CoA (ligase route): step 1/1.
Similarity: Belongs to the succinate/malate CoA ligase beta subunit family. {ECO:0000305}.
Similarity: Contains 1 ATP-grasp domain. {ECO:0000305}.
Subcellular Location: Mitochondrion.
Subunit: Heterodimer of an alpha and a beta subunit. Interacts with ALAS2 (By similarity). {ECO:0000250}.
KEGG pathways: Carbon metabolism; Citrate cycle (TCA cycle)
GO function: ATP binding (IEA); metal ion binding (IEA); succinate-CoA ligase activity (ISS); succinate-CoA ligase (ADP-forming) activity (IEA)
GO process: succinate metabolic process (IEA); succinyl-CoA metabolic process (IEA); tricarboxylic acid cycle (IEA)
GO component: extracellular vesicular exosome (IEA); mitochondrion (IDA)
Domains: ATP-citrate lyase/succinyl-CoA ligase; ATP-grasp fold; ATP-grasp fold, subdomain 1; ATP-grasp fold, subdomain 2; ATP-grasp fold, succinyl-CoA synthetase-type; Succinyl-CoA synthetase, beta subunit; Succinyl-CoA synthetase, beta subunit, conserved site; Succinyl-CoA synthetase-like